A drug

Properties:
* Formula: C14H22N2O. HCl. H2O
* Exact mass: 288.1605
* Mol weight: 288.81

Efficacy:
* Anesthetic (topical), Antiarrhythmic, Sodium channel blocker

Targets:
* SCN1A
* SCN2A
* SCN3A
* SCN4A
* SCN5A
* SCN8A
* SCN9A
* SCN10A
* SCN11A

Pathways of the targets:
* Adrenergic signaling in cardiomyocytes (hsa04261)
* Dopaminergic synapse (hsa04728)

Metabolism:
* Enzyme: CYP1A2, CYP3A4

Class:
* Cardiovascular agent
* DG01653  Antiarrhythmics
* DG01652  Class I antiarrhythmic agent
* DG01651  Class Ib antiarrhythmic agent
* Neuropsychiatric agent
* DG02030  Anesthetics
* DG01675  Local anesthetic
* DG01673  Amide type local anesthetic
* Metabolizing enzyme substrate
* DG01892  CYP1A2 substrate
* DG01633  CYP3A/CYP3A4 substrate
* DG02913  CYP3A4 substrate
* Unclassified
* DG03391  Anilide type local anesthetic

The drug described above: Lidocaine hydrochloride monohydrate
KEGG drug D08127
Also called: Lidocaine (TN); Zingo (TN)

Products:
* 1% LIDOCAINE HCI (HF Acquisition Co LLC), 1% LIDOCAINE HCI (HF Acquisition Co LLC), 2% LIDOCAINE HCI (HF Acquisition Co LLC), 2% LIDOCAINE HCI (HF Acquisition Co. LLC), LIDOCAINE HCI (HF Acquisition Co LLC), LIDOCAINE HCL (HF Acquisition Co LLC), LIDOCAINE HCL (HF Acquisition Co LLC), LIDOCAINE HYDROCHLORIDE (A-S Medication Solutions), LIDOCAINE HYDROCHLORIDE (Anthea Pharma Private Limited), LIDOCAINE HYDROCHLORIDE (Asclemed USA), LIDOCAINE HYDROCHLORIDE (Aurobindo Pharma Limited), LIDOCAINE HYDROCHLORIDE (Avenacy), LIDOCAINE HYDROCHLORIDE (Bryant Ranch Prepack), LIDOCAINE HYDROCHLORIDE (Cardinal Health 107), LIDOCAINE HYDROCHLORIDE (Golden State Medical Supply), LIDOCAINE HYDROCHLORIDE (HF Acquisition Co LLC), LIDOCAINE HYDROCHLORIDE (Henry Schein), LIDOCAINE HYDROCHLORIDE (Henry Schein), LIDOCAINE HYDROCHLORIDE (Henry Schein), LIDOCAINE HYDROCHLORIDE (Henry Schein), LIDOCAINE HYDROCHLORIDE (Henry Schein), LIDOCAINE HYDROCHLORIDE (Henry Schein), LIDOCAINE HYDROCHLORIDE (Heritage Pharmaceuticals Inc. d/b/a Avet Pharmaceuticals), LIDOCAINE HYDROCHLORIDE (Hospira), LIDOCAINE HYDROCHLORIDE (Hospira), LIDOCAINE HYDROCHLORIDE (Hospira), LIDOCAINE HYDROCHLORIDE (Major Pharmaceuticals), LIDOCAINE HYDROCHLORIDE (Medical Purchasing Solutions), LIDOCAINE HYDROCHLORIDE (Medical Purchasing Solutions), LIDOCAINE HYDROCHLORIDE (Medical Purchasing Solutions), LIDOCAINE HYDROCHLORIDE (Medical Purchasing Solutions), LIDOCAINE HYDROCHLORIDE (Medical Purchasing Solutions), LIDOCAINE HYDROCHLORIDE (Medical Purchasing Solutions), LIDOCAINE HYDROCHLORIDE (Medical Purchasing Solutions), LIDOCAINE HYDROCHLORIDE (Medical Purchasing Solutions), LIDOCAINE HYDROCHLORIDE (Preferred Pharmaceuticals), LIDOCAINE HYDROCHLORIDE (ProPharma Distribution), LIDOCAINE HYDROCHLORIDE (ProPharma Distribution), LIDOCAINE HYDROCHLORIDE (ProPharma Distribution), LIDOCAINE HYDROCHLORIDE (Sun Pharmaceutical Industries), LIDOCAINE HYDROCHLORIDE (Xttrium Laboratories), LIDOCAINE HYDROCHLORIDE (Xttrium Laboratories), LIDOCAINE VISCOUS (REMEDYREPACK)

Classification:
* Anatomical Therapeutic Chemical (ATC) classification > C CARDIOVASCULAR SYSTEM > C01 CARDIAC THERAPY > C01B ANTIARRHYTHMICS, CLASS I AND III > C01BB Antiarrhythmics, class Ib > C01BB01 Lidocaine
* Anatomical Therapeutic Chemical (ATC) classification > C CARDIOVASCULAR SYSTEM > C05 VASOPROTECTIVES > C05A AGENTS FOR TREATMENT OF HEMORRHOIDS AND ANAL FISSURES FOR TOPICAL USE > C05AD Local anesthetics > C05AD01 Lidocaine
* Anatomical Therapeutic Chemical (ATC) classification > D DERMATOLOGICALS > D04 ANTIPRURITICS, INCL. ANTIHISTAMINES, ANESTHETICS, ETC. > D04A ANTIPRURITICS, INCL. ANTIHISTAMINES, ANESTHETICS, ETC. > D04AB Anesthetics for topical use > D04AB01 Lidocaine
* Anatomical Therapeutic Chemical (ATC) classification > N NERVOUS SYSTEM > N01 ANESTHETICS > N01B ANESTHETICS, LOCAL > N01BB Amides > N01BB02 Lidocaine
* Anatomical Therapeutic Chemical (ATC) classification > R RESPIRATORY SYSTEM > R02 THROAT PREPARATIONS > R02A THROAT PREPARATIONS > R02AD Anesthetics, local > R02AD02 Lidocaine
* Anatomical Therapeutic Chemical (ATC) classification > S SENSORY ORGANS > S01 OPHTHALMOLOGICALS > S01H LOCAL ANESTHETICS > S01HA Local anesthetics > S01HA07 Lidocaine
* Anatomical Therapeutic Chemical (ATC) classification > S SENSORY ORGANS > S02 OTOLOGICALS > S02D OTHER OTOLOGICALS > S02DA Analgesics and anesthetics > S02DA01 Lidocaine
* USP drug classification > Anesthetics > Local Anesthetics > Lidocaine
* Therapeutic category of drugs in Japan > 1  Agents affecting nervous system and sensory organs > 12  Agents affecting peripheral nervous system > 121  Local anesthetics > 1214  Xylidines
* Drug groups > Cardiovascular agent > DG01653  Antiarrhythmics > DG01652  Class I antiarrhythmic agent > DG01651  Class Ib antiarrhythmic agent > DG00196  Lidocaine
* Drug groups > Neuropsychiatric agent > DG02030  Anesthetics > DG01675  Local anesthetic > DG01673  Amide type local anesthetic > DG00196  Lidocaine
* Drug groups > Metabolizing enzyme substrate > DG01892  CYP1A2 substrate > DG00196  Lidocaine
* Drug groups > Metabolizing enzyme substrate > DG01633  CYP3A/CYP3A4 substrate > DG02913  CYP3A4 substrate > DG00196  Lidocaine
* Drug groups > Unclassified > DG03391  Anilide type local anesthetic > DG00196  Lidocaine
* Target-based classification of drugs > Ion channels > Voltage-gated ion channels > Sodium channels > SCN1A
* Target-based classification of drugs > Ion channels > Voltage-gated ion channels > Sodium channels > SCN2A
* Target-based classification of drugs > Ion channels > Voltage-gated ion channels > Sodium channels > SCN3A
* Target-based classification of drugs > Ion channels > Voltage-gated ion channels > Sodium channels > SCN4A
* Target-based classification of drugs > Ion channels > Voltage-gated ion channels > Sodium channels > SCN5A
* Target-based classification of drugs > Ion channels > Voltage-gated ion channels > Sodium channels > SCN8A
* Target-based classification of drugs > Ion channels > Voltage-gated ion channels > Sodium channels > SCN9A
* Target-based classification of drugs > Ion channels > Voltage-gated ion channels > Sodium channels > SCN10A
* Target-based classification of drugs > Ion channels > Voltage-gated ion channels > Sodium channels > SCN11A
* Drug metabolizing enzymes and transporters [br08309.html] > Drug metabolizing enzymes

Comment:
* Therapeutic category: 1214
* ATC code: C01BB01 C05AD01 D04AB01 N01BB02 R02AD02 S01HA07 S02DA01
* Chemical structure group: DG00196
* Product (DG00196): D00358<JP/US> D02086<JP/US> D08127<JP/US>
* Product (mixture): D04813<JP/US>

Cross-references:
* CAS: 6108-05-0
* PubChem: 96024817
* ChEBI: 60791
* LigandBox: D08127
